MNXR143896: reaction in the MetaNetX namespace

Reaction: UDP + a beta-D-glucosyloxyfatty acid = UDP-alpha-D-glucose + a hydroxy-fatty acid
Not balanced or not checked.
EC numbers: 2.4.1

The same reaction in each source database:
- MetaCyc RXN-13885: UDP-alpha-D-glucose + a hydroxylated fatty acid => a beta-D-glucosyloxyfatty acid + UDP + H+
